Reaction: PMF [side 1] + alpha-maltotetraose [side 1] = PMF [side 2] + alpha-maltotetraose [side 2]
Mass and charge balanced. Transport between compartments.
Compounds:
- PMF (MNXM01; mnx:PMF), H, charge 1, SMILES [H+]
- alpha-maltotetraose (MNXM1104617; chebi:61988), C24H42O21, charge 0, SMILES OC[C@H]1O[C@H](O[C@H]2[C@H](O)[C@@H](O)[C@@H](O[C@H]3[C@H](O)[C@@H](O)[C@@H](O[C@H]4[C@H](O)[C@@H](O)[C@@H](O)O[C@@H]4CO)O[C@@H]3CO)O[C@@H]2CO)[C@H](O)[C@@H](O)[C@@H]1O

The same reaction in each source database:
- ModelSEED: H+ [outside] + Maltotetraose [outside] = H+ [inside] + Maltotetraose [inside]

Names: TRANS-RXNAVI-26524.ce.brachyexp.MALTOTETRAOSE_MALTOTETRAOSE

Source identifiers: ModelSEED rxn29656
MetaNetX MNXR178939
